Glutathione
Magallana gigas, Comparative Toxicogenomics Database, MeSH D005978

Effects on cell and tissue processes:
- [Arsenicals results in increased glutathione metabolic process] which results in increased abundance of Glutathione, in Tissues (PMID 26760276)
